Curated chemical-gene interactions, Comparative Toxicogenomics Database
Organism: Rattus norvegicus

The compound results in increased expression of mRNA:
- Aard, Acta2, Adam10, Akr1b1, Akr1b15, Alas2, Aldh1a1, Aldh2, Aldh7a1, Amhr2, Anxa11, App, Appbp2, Appl2, Arhgap21, Atf3, Atp1a1, Atp1b1, Basp1, Bcat2, Bpnt1, Btg2, Cd59b, Cdc42se2, Cdkn1b, Cdo1, Celf2, Cited1, Cited2, Cldn11, Creg1, Crym, Ctsk, Ctsl, Cycs, Cyth3, Dcx, Dennd2b, Dhcr24, Dmrtc1a, Dpysl2, Dpysl4, Dstn, Egr1, Espn, F11r, Fh, Gamt, Gas7, Gatm, Gja1, Gpd1, Gsta2, Gsta4, Gstm2, Gstm1, Gstm7, Gstp1, HBA1, Hes1, Hif1a, Hmgcs2, Hmgn5b, Hmox1, Hopx, Hsp90ab1, Hspb7, Ier3, Inppl1, Jam2, Jun, Junb, Klhl36, Lamb2, Ldhb, Leprot, Lgals1, Lgals3bp, Lhfpl6, Lmo4, Maoa, Mdga1, Mfge8, Mgst1, Mt3, Myl9, Neo1, Nfkbia, Nono, Nxf7, Pea15, Pfn2, Pgbd5, Pgk1, Phf8, Phospho1, Plau, Plekha3, Ppt1, Prkar1a, Prkra, Prl3c1, Prnp, Prr15, Ptgr1, Rab12, Rbm3, RGD1565959, Rgs2, Rhob, Rps4x, Scd, Schip1, Septin9, Serinc1, Serp1, Serpina5, Sfxn3, Slc11a2, Slc25a30, Slc25a4, Slc25a5, Sorbs2, Sowahc, Spock2, Sulf2, Tacc1, Tceal9, Tiam1, Tkt, Tmsb4x, Tpm1, Tst, Tsx, Ttyh1, Ubqln2, Uchl1, Vdac1, Vim, Wasf2, Wfdc10a, Wipf3, Wnk3, Wt1, Zc3h7b (PMID 18987330)
- Gsta3, Gstm3 (PMID 23200778)

The compound results in decreased expression of mRNA:
- Akr1c3l1, Cap1, Cdc42ep4, Cdk1, Crybg2, Cstf2t, Cutc, Etfbkmt, Fbxo3, Gmcl1, Gmnn, Gopc, Id4, Kat7, Khdrbs1, Mllt10, Nol8, Nrip3, Nxt1, Parg, Pde4dip, Sec24a, Tmem167b, Usp32, Vwa8 (PMID 18987330)

The compound results in increased expression of protein:
- Fshb, Jun (PMID 18987330)
- Gstp1 (PMID 23200778)

The compound results in decreased expression of protein:
- Lhb (PMID 18987330)

Compound: BEP protocol (MeSH C038328)
